Cell Death Signaling From Endoplasmic Reticulum Stress: Plant-Specific and Conserved Features
Cell Death Signaling From Endoplasmic Reticulum Stress: Plant-Specific and Conserved Features. Eduardo B. Simoni, et al. Front Plant Sci. 2022;13:835738. PMC8850647, F3

ER stress-induced cell death in plants. In a mammalian-conserved mechanism, IRE1 is responsible for the splicing of bZIP60, which loses its transmembrane domain causing a relocation to the nucleus. IRE1A has an unspecific ribonuclease function during cell death, promoting the Regulated IRE1a-dependent RNA Decay. Like the ATF6 factor in mammals, the transmembrane ER sensors bZIP17 and bZIP28 are processed in the Golgi apparatus. Both bZIP28 and bZIP60 matured transcription factors have pro-survival functions in the nucleus but also upregulate pro-apoptotic genes like ANAC089 in Arabidopsis. ANAC089 is a plant-specific NAC-containing factor that is processed in the Golgi in a S1P/S2P-independent mechanism. Without its transmembrane domain, ANAC089 upregulates programmed cell death (PCD)-associated genes. Another plant-specific arm of ER-induced PCD is the developmental cell death (DCD) domain-containing asparagine-rich protein (NRP)-mediated cell death response, where the NRP genes are upregulated and induce the expression of ANAC036 in Arabidopsis, culminating in the expression of the cell death executor gammaVPE. The NRP/DCD pathway is attenuated by the expression of the molecular chaperone BiP. Prolonged ER stress also promotes the Calcium release from the organelle and accumulation in the mitochondria. The cation accumulation in the mitochondria leads to a ROS burst and the formation of mitochondrial PTPs. The mitochondrial ROS leakage promotes the Calcium release from the ER creating a positive feedback loop. A few BAG proteins are BiP binding partners, and this protein family acts as calcium sensors, inhibiting the ion accumulation in the mitochondria.
